Text mining of the figure suggests these Homo sapiens genes: AACS, MVK, KLHL27, WNK3

Caption: Proposed biosynthetic pathway leading to multiple terpenoids in I. obliquus. Enzymes for which corresponding genes have been isolated from Inonotus are shown in bold black whereas the ones from other species are shown in bold grey. Broken arrow represents more than one biochemical reaction. Abbreviations: HMG-CoA, 3-hydroxy-3-methylglutaryl-CoA; MVA, mevalonic acid; MVAP, MVA phosphate; MVAPP, MVA diphosphate; IPP, isopentenyl diphosphate; DMAPP, dimethylallyl diphosphate; GPP, geranyl diphosphate; FPP, farnesyl diphosphate; AACT, Acetoacetyl-CoA transferase; HMGS, HMG-CoA synthase; HMGR, HMG-CoA reductase; MVK, MVA kinase; PMK, phosphoMVA kinase; PMD, diphosphoMVA decarboxylase; IPI, IPP isomerase; FPS, FPP synthase; MUS, Muurolene synthase; PRS, Protoilludene synthase; SQS, Squalene synthase; SQE, Squalene epoxidase; AS, Amyrin synthase; βAO, 11-oxo-β-amyrin 30-oxidase; LAS, Lanosterol synthase; LUS, Lupeol synthase.
Paper: RNA-Seq de Novo Assembly and Differential Transcriptome Analysis of Chaga (Inonotus obliquus) Cultured with Different Betulin Sources and the Regulation of Genes Involved in Terpenoid Biosynthesis. Narimene Fradj, et al. Int J Mol Sci. 2019 Sep;20(18):4334. PMC6770048, F1
Pathway figure: Proposed biosynthetic pathway leading to multiple terpenoids in I
